Organism: Leuconostoc mesenteroides subsp. mesenteroides (strain ATCC 8293 / DSM 20343 / BCRC 11652 / CCM 1803 / JCM 6124 / NCDO 523 / NBRC 100496 / NCIMB 8023 / NCTC 12954 / NRRL B-1118 / 37Y)

Sub-pathway: UDP from UMP (UMPK route)
Step 1 of 1: Uridylate kinase, gene pyrH (LEUM_1197), UniProt Q03WX7, EC 2.7.4.22
  UMP + ATP = UDP + ADP [RHEA:24400]
  Regulation: Allosterically activated by GTP. Inhibited by UTP.
  Location: Cytoplasm
  Evidence for the pathway: by sequence model

Pathway: CTP biosynthesis via de novo pathway (pyrimidine metabolism) in Leuconostoc mesenteroides subsp. mesenteroides (strain ATCC 8293 / DSM 20343 / BCRC 11652 / CCM 1803 / JCM 6124 / NCDO 523 / NBRC 100496 / NCIMB 8023 / NCTC 12954 / NRRL B-1118 / 37Y).
